# Lysosomes
Organism: Homo sapiens
Source: HPA subcellular, location

Members (19):
CLTA, CLTC, GRN, HGS, KICS2, RAB7A, RPS6KC1, RPTOR, SCARB1, SNX1, SNX2, SNX6, STX7, TFRC, TMEM106B, TMEM192, VPS26A, VPS35, VPS36